Pathway: fatty acid reduction for biolumincescence
Organism: Aliivibrio fischeri (strain MJ11) (Vibrio fischeri)

Class: Lipid metabolism

Member: Acyl transferase, gene luxD (VFMJ11_A1040), UniProt B5EV70, EC 2.3.1.-
  Function: Acyl transferase is part of the fatty acid reductase system required for aldehyde biosynthesis; it produces fatty acids for the luminescent reaction.
  Evidence for the pathway: by sequence model
